CPD-17546 (cpd36236) in ModelSEED biochemistry

formula C8H17N5O3R, charge 1; SMILES *[C@H](NC(=O)[C@@H]([NH3+])CCC[NH+]=C(N)N)C(=O)[O-]

Synonyms: L-Arg-L-Xaa; L-arginyl-L-alpha-amino acid; a dipeptide with an N-terminal L-arginine

MetaCyc CPD-17546; ChEBI 84315

Formed in:
- ATP + L-Arginine + Amino-Acids-20 <=> ADP + Phosphate + H+ + CPD-17546 (rxn46505, EC 6.3.2.48)
- ATP + L-Arginine + L-Amino acid <=> ADP + Phosphate + H+ + CPD-17546 (rxn51901)